Biosynthesis of sporulation killing factor in Bacillus subtilis subsp. subtilis str. 168

Organism: Bacillus subtilis subsp. subtilis str. 168 (NCBI taxon 224308)
Biosynthetic class: ribosomal, unmodified
Locus: AL009126.3, positions 213941-220032. Evidence linking the locus to the compound: Knock-out studies
Annotation: completeness complete, quality questionable.

Compounds
- sporulation killing factor: bioactivity: antibacterial

Genes, in cluster order
- skfA (BSU_01910, CAB11984.1; 55 aa, + strand): sporulation killing factor A. role: precursor biosynthesis (shown by knock-out); domains TIGR04404
- skfB (BSU_01920, CAB11985.2; 410 aa, + strand): synthesis of sporulation killing factor A. role: activation / processing (shown by knock-out); domains Other_Sactipeptide_rSAM_RRE, PF04055, Fer4_12, SPASM
- skfC (BSU_01935, CAX52541.1; 496 aa, + strand): sporulation killing factor biosynthesis and export. role: activation / processing (shown by knock-out); domains skfc, Abi
- skfE (BSU_01950, CAB11989.1; 239 aa, + strand): sporulation killing factor biosynthesis and export; ABC transporter (binding protein). role: transport (shown by knock-out; heterologous expression; other in vivo study; activity assay)
- skfF (BSU_01960, CAB11990.2; 447 aa, + strand): sporulation killing factor biosynthesis and export; ABC transporter (permease). role: transport (shown by knock-out)
- skfG (BSU_01970, CAB11991.2; 171 aa, + strand): sporulation killing factor biosynthesis and export
- skfH (BSU_01980, CAB11992.2; 141 aa, + strand): sibling killing effect; sporulation killing factor biosynthesis and export. role: activation / processing (shown by knock-out)

References: PMID 20805502, PMID 12817086